RPL7A (Homo sapiens): relations recorded in PhosphoSitePlus

RPL7A has its phosphorylation controlled by AKT1 [PMID 24522204].